A compound

Properties
* Formula: C25H42N7O18P3S
* Exact mass: 853.1520
* Mol weight: 853.63

Reactions
* 2-Methylprop-2-enoyl-CoA + H2O <=> this compound (R04224, EC 4.2.1.17)
* this compound + H2O <=> CoA + (S)-3-Hydroxyisobutyrate (R05064, EC 3.1.2.4)

Pathways
* Valine, leucine and isoleucine degradation (map00280)
* Metabolic pathways (map01100)

Classification
* Lipids > FA  Fatty acyls > FA07 Fatty esters > FA0705 Fatty acyl CoAs

The compound described above: (S)-3-Hydroxyisobutyryl-CoA
KEGG compound C06000
Also called: (S)-3-Hydroxyisobutanoyl-CoA; (S)-3-Hydroxy-2-methylpropanoyl-CoA

Cross-references
* PubChem: 8274
* ChEBI: 28259
* LIPIDMAPS: LMFA07050157
* NIKKAJI: J2.760.861B
